VPS52
Type: protein
Organism: Homo sapiens
Identifier: Q8N1B4
Protein name: Vacuolar protein sorting-associated protein 52 homolog

Curated causal relations that act on it:
- RNF41 (E3 ubiquitin-protein ligase NRDP1) destabilizes VPS52 by ubiquitination.
  Evidence (PMID 28542518; Homo sapiens): RNF41 ubiquitinates and relocates VPS52 away from VPS53, another shared subunit of the GARP and EARP complexes, towards RNF41-positive structures.